Type: complex
Organism: Homo sapiens

Targets:
[this complex] up-regulates Neurite_outgrowth (phenotype) (indirect). PMID 37158588

Regulator: SNX2-SNX32 sorting nexin complex
Identifier: SIGNOR-C702
Members: SNX32, SNX2